astexin-1 biosynthetic gene cluster from Asticcacaulis excentricus CB 48 (MIBiG BGC0000570)

Organism: Asticcacaulis excentricus CB 48 (NCBI taxon 573065)
Biosynthetic class: ribosomal, unmodified
Locus: CP002395.1, positions 2413270-2416796
Annotation: completeness unknown, quality questionable.

Compounds
- astexin-1

Genes, in cluster order
- Astex_2227 (ADU13883.1): regulatory protein GntR HTH
- Astex_2228 (ADU13884.1): hypothetical protein
- Astex_2229 (ADU13885.1): hypothetical protein. predicted role: biosynthetic; domains Lasso_Fused_RRE, PF13471
- Astex_2230 (ADU13886.1): asparagine synthase. predicted role: biosynthetic; domains Asn_synthase

References: PMID 22949633